Cytochrome-aa-ox (cpd18079) in ModelSEED biochemistry

formula C42H42FeN8O8R4S2, charge 0

Formed in:
- 0.5 O2 [inside] + 4 H+ [inside] + Cytochrome-aa-red [inside] <=> H2O [inside] + 2 H+ [outside] + Cytochrome-aa-ox [inside] (rxn14424)
Consumed in:
- Menaquinol 8 [inside] + Cytochrome-aa-ox [inside] <=> 2 H+ [outside] + Menaquinone 8 [inside] + Cytochrome-aa-red [inside] (rxn14423)
- H2O + Hydroxylamine + Ubiquinone-8 + Cytochrome-aa-ox <=> 2 H+ + Nitrite + Ubiquinol-8 + Cytochrome-aa-red (rxn48589)